# Debneyol
KEGG compound C09653

Properties:
- Formula: C15H26O2
- Exact mass: 238.1933
- Mol weight: 238.37

Classification:
- Phytochemical compounds > Terpenoids > Sesquiterpenoids (C15) > Others

Cross-references:
- CAS: 99694-82-3
- PubChem: 11843
- KNApSAcK: C00003125
- NIKKAJI: J617.931B
